Pathway or functional system: Translation factors
Species: Bacteria and Archaea
Database: COG database 2024

Orthologous groups:
- SUI1: Translation initiation factor 1 (eIF-1/SUI1) (COG0023; category translation, ribosomal structure and biogenesis; PDB 1D1R)
- TufA: Translation elongation factor EF-Tu, a GTPase (COG0050; category translation, ribosomal structure and biogenesis; PDB 1EFU)
- Pth: Peptidyl-tRNA hydrolase (COG0193; category translation, ribosomal structure and biogenesis; PMID 11835511; PDB 1RYB)
- PrfA: Protein chain release factor RF1 (COG0216; category translation, ribosomal structure and biogenesis; PDB 1RQ0)
- Efp: Translation elongation factor P (EF-P)/translation initiation factor 5A (eIF-5A) (COG0231; category translation, ribosomal structure and biogenesis; PDB 1UEB)
- Tsf: Translation elongation factor EF-Ts (COG0264; category translation, ribosomal structure and biogenesis; PDB 1EFU)
- InfC: Translation initiation factor IF-3 (COG0290; category translation, ribosomal structure and biogenesis; PDB 2IFE)
- InfA: Translation initiation factor IF-1 (COG0361; category translation, ribosomal structure and biogenesis; PDB 5FIM)
- FusA: Translation elongation factor EF-G, a GTPase (COG0480; category translation, ribosomal structure and biogenesis; PDB 1DAR)
- InfB: Translation initiation factor IF-2, a GTPase (COG0532; category translation, ribosomal structure and biogenesis; PDB 5ME0)
- SUI2: Translation initiation factor 2, alpha subunit (eIF-2alpha) (COG1093; category translation, ribosomal structure and biogenesis; PDB 1KL9)
- GCD2: Translation initiation factor 2B subunit, eIF-2B alpha/beta/delta family (COG1184; category translation, ribosomal structure and biogenesis; PDB 5B04)
- PrfB: Protein chain release factor PrfB (COG1186; category translation, ribosomal structure and biogenesis; PDB 1GQE)
- RqcU: Bacterial ribosome collision sensor RqcU, MutS2 ATPase family (COG1193; category translation, ribosomal structure and biogenesis; PMID 35264791, 35452614; PDB 7VUF)
- eRF1: Peptide chain release factor 1 (eRF1) (COG1503; category translation, ribosomal structure and biogenesis; PDB 3E1Y)
- GCD7: Translation initiation factor 2, beta subunit (eIF-2beta)/eIF-5 N-terminal domain (COG1601; category translation, ribosomal structure and biogenesis; PDB 1K81)
- TIF6: Translation initiation factor 6 (eIF-6) (COG1976; category translation, ribosomal structure and biogenesis; PDB 1G61)
- EFB1: Translation elongation factor EF-1beta (COG2092; category translation, ribosomal structure and biogenesis; PDB 2B7B)
- SelB: Selenocysteine-specific translation elongation factor SelB (COG3276; category translation, ribosomal structure and biogenesis; PDB 4ZU9)
- PrfC: Peptide chain release factor RF-3 (COG4108; category translation, ribosomal structure and biogenesis; PDB 3UOQ)
- TEF1: Translation elongation factor EF-1alpha (GTPase) (COG5256; category translation, ribosomal structure and biogenesis; PDB 1F60)
- GCD11: Translation initiation factor 2, gamma subunit (eIF-2gamma; GTPase) (COG5257; category translation, ribosomal structure and biogenesis; PDB 1KJZ)
